Wnt signaling cascadesWnt signals can be transduced either through the canonical pathway (colored in pink) or different non-canonical pathways
Wnt Signaling in Myogenesis. Julia von Maltzahn, et al. Trends Cell Biol. ;22(11):602-609. PMC3479319, F1

Overview of Wnt signaling cascadesWnt signals can be transduced either through the canonical pathway (colored in pink) or different non-canonical pathways. Canonical Wnt signals are mediated by Frizzled (Fzds) receptors and their LRP co-receptors. In the absence of Wnt stimulation, β-catenin forms a degradation complex with APC (adenomatous polyposis coli), Axin and GSK-3 (glycogen synthase kinase-3) (dashed pink line). Phosphorylation of β-catenin by CK1 (casein kinase I) primes β-catenin and GSK-3 for proteasome-mediated degradation. The presence of Wnt ligand results in the activation of Dsh (dishelleved), which leads to a phosphorylation-dependent recruitment of Axin to the LRP co-receptor and disassembly of the β-catenin degradation complex. This leads to an accumulation and stabilization of β-catenin in the cytoplasm and the nuclear translocation of β-catenin. β-catenin complexes with TCF/LEF (T-cell factor/lymphoid enhancer factor) transcription factors and acts as a transcriptional co-activator to induce context-dependent Wnt/β-catenin target genes. Non-canonical Wnt signals are mostly transduced through Fzd receptors without involvement of LRPs. Stimulation of Fzd through Wnt can lead to the activation of PI3K (Phosphatidylinositol 3-kinase), which then activates the AKT/mTOR pathway resulting in increased protein synthesis (shown in green). Other G-protein mediated pathways are the PCP (planar-cell polarity) pathway (shown in blue) leading to the activation of Rac/Rho, JNK (c-Jun N-terminal kinase) and/or ROCK (Rho associated kinase). JNK can induce Jun, which together with Fos, forms the AP-1 early response transcription factor. Both PCP pathways have been implicated in cytoskeletal rearrangements. The Wnt/Ca2+signaling pathway (colored in yellow) is defined by the activation of PLC (phospholipase C) through Wnt/Fzd resulting in an increase in intracellular Ca2+ levels, which activate PKCs (protein kinase C) and CamKII (calcium-calmodulin-dependent kinase II) or CN (calcineurin), a phosphatase that activates the transcription factor NFAT (nuclear factor of activated T cell).

Text mining of the figure suggests these Homo sapiens genes: RHO, MTOR, CTNNB1, APC, JUN
